MNXR195073: reaction in the MetaNetX namespace

Reaction: ISG15 (MNXM1137384) + coumarin 120 (MNXM16857) = ISG15-AMC (MNXM1137385) + H2O (WATER)
Not balanced or not checked.
Compounds:
- ISG15 (MNXM1137384; sabiorkM:31882)
- coumarin 120 (MNXM16857; chebi:51771), C10H9NO2, charge 0, SMILES CC1=CC(=O)OC2=CC(N)=CC=C12
- ISG15-AMC (MNXM1137385; sabiorkM:31883)
- H2O (WATER; mnx:WATER), H2O, charge 0, SMILES [H]O[H]
EC numbers: 3.4.22.n14

The same reaction in each source database:
- SABIO-RK 15675: H2O + ISG15-AMC = NH2Mec + ISG15
